TP63 (tumor protein p63)
Homo sapiens, CollecTRI2

Regulator class: DNA-binding transcription factor
Content: signed links from curated resources and from text mining of abstracts (ExTRI2); counts in brackets are statements of an increase or a decrease

Activated targets (166):
- TNS4: ExTRI2; PMID 21967648, 26784942
- CDC25C: ExTRI2, HTRI (2 up, 0 down); PMID 19861536, 23229819, 21715473
- TPRG1: NTNU Curated (1 up, 1 down); PMID 18256694
- DST: ExTRI2; PMID 15982302
- GDF15 (growth differentiation factor 15): ExTRI2, NTNU Curated (2 up, 0 down); PMID 17637746, 17276395
- ICAM1: ExTRI2; PMID 15126418
- MFGE8: ExTRI2 (3 up, 0 down); PMID 21127199, 17637751
- SERPINE1 (serpin family E member 1): ExTRI2; PMID 18194839
- SMARCA4 (SWI/SNF related BAF chromatin remodeling complex subunit ATPase 4): ExTRI2; PMID 24346698, 26551942
- CCL17: ExTRI2 (2 up, 0 down); PMID 18937546
- GPX4: ExTRI2; PMID 33172933
- KLF4 (KLF transcription factor 4): ExTRI2, HTRI, TRRUST, NTNU Curated, DoRothEA_A (3 up, 3 down); PMID 20972454, 22922031, 22364861, 30713093, 24441097
- CLDN1: ExTRI2, NTNU Curated (6 up, 0 down); PMID 18648642, 23313968, 33649777
- DSC3: ExTRI2; PMID 23108156
- MIR145: ExTRI2; PMID 20922462, 20485546
- CDK1: ExTRI2, HTRI, NTNU Curated (3 up, 3 down); PMID 19861536, 11593387, 23229819, 21715473
- SPATA18: ExTRI2; PMID 21300779
- MYC: ExTRI2 (4 up, 2 down); PMID 29880857, 22184109, 25045846, 22361733, 27341130, 28629113, 20922462
- KRT8: ExTRI2; PMID 26825981, 27870215
- CDKN1C: ExTRI2, NTNU Curated (3 up, 1 down); PMID 16258268, 19089994, 17045206, 30487319
- SUN1: ExTRI2, SIGNOR (2 up, 0 down); PMID 28595999
- CTNNB1: ExTRI2, NTNU Curated (6 up, 1 down); PMID 23837456, 30986748, 25045846, 16273222, 17107393, 20107313, 29311933, 14989490
- FOS: ExTRI2 (2 up, 0 down); PMID 37330071, 32350443
- CLCA2: ExTRI2; PMID 22990203, 26930581
- NUBP1: ExTRI2; PMID 11181441
- CCNE1: ExTRI2; PMID 24718831
- MSMO1 (methylsterol monooxygenase 1): ExTRI2; PMID 34759952
- TP53I3: ExTRI2 (2 up, 0 down); PMID 14729977
- SUSD2: ExTRI2; PMID 25045846
- DHRS3: ExTRI2 (2 up, 0 down); PMID 20543567
- CYP2C18: ExTRI2; PMID 30899365
- CCNB1: ExTRI2 (2 up, 0 down); PMID 21715473, 24004950
- SYNE3: ExTRI2, SIGNOR (2 up, 0 down); PMID 28595999
- ID3: ExTRI2, NTNU Curated (2 up, 0 down); PMID 19267405, 38187542
- MMP14 (matrix metallopeptidase 14): ExTRI2; PMID 18194839
- ESCO2: ExTRI2; PMID 20922462
- GRHL3: ExTRI2; PMID 22922031, 28803895, 38187542
- TNFSF10: CytReg; PMID 27132513
- PLAU: ExTRI2; PMID 25045846
- DEFB103B: ExTRI2; PMID 27034006
- TP73: ExTRI2, NTNU Curated (3 up, 1 down); PMID 21436470, 17018588, 26359534, 23598363
- FGF8: ExTRI2 (2 up, 1 down); PMID 36680528, 24569166
- RHOA: ExTRI2; PMID 32881857
- PTEN: ExTRI2, NTNU Curated (3 up, 1 down); PMID 21637289, 29441939, 20922462
- MTSS1: ExTRI2; PMID 26119942
- SHISA5: ExTRI2; PMID 18164684
- GAS5: ExTRI2 (3 up, 0 down); PMID 27951730, 36873253
- SERPINA1: ExTRI2; PMID 28368395
- BNC1: ExTRI2; PMID 21741828, 34148047
- GADD45A: ExTRI2; PMID 9405685, 16007146, 18760377
- MIR130B (microRNA 130b): ExTRI2; PMID 22228303, 31012964
- SOX9: ExTRI2; PMID 33964467, 36816942
- SAMD9L: NTNU Curated; PMID 23019126
- GJB2: ExTRI2; PMID 30899365
- TWIST1: ExTRI2; PMID 25045846
- POU5F1: ExTRI2; PMID 24013722
- IL1A: ExTRI2; PMID 21151771, 37461590, 32329713
- MMP3 (matrix metallopeptidase 3): ExTRI2, NTNU Curated; PMID 12034715, 19465391
- IVL: ExTRI2 (2 up, 0 down); PMID 10873608, 25201509
- WDFY2: ExTRI2; PMID 31789342
- EVPL: ExTRI2, TRRUST; PMID 15988020
- TEDAR: ExTRI2; PMID 38065940
- F11R: ExTRI2 (4 up, 0 down); PMID 27036044, 33649777
- PAX6: ExTRI2; PMID 26032914
- LINC01503: ExTRI2; PMID 29454790
- DSG1: ExTRI2; PMID 24594668, 23108156
- TPM4 (tropomyosin 4): ExTRI2; PMID 34575979
- TUBB3: ExTRI2, NTNU Curated (2 up, 0 down); PMID 23251711
- CCDC3: ExTRI2, GOA (2 up, 0 down); PMID 28827783
- PRODH: NTNU Curated; PMID 23861960
- GPX2 (glutathione peroxidase 2): ExTRI2 (4 up, 0 down); PMID 16446369, 28916653
- AXL: ExTRI2; PMID 23264849
- CDKN1A: ExTRI2, HTRI, TRRUST, GEREDB, NTNU Curated, DoRothEA_A (15 up, 9 down); PMID 17404570, 16007146, 20123734, 21093383, 23665236, 9405685, 23029228, 10391684 and 21 more
- MDM2: ExTRI2 (2 up, 1 down); PMID 9405685, 11511106, 12446784, 10606233
- FLT1: ExTRI2; PMID 20422012
- APOD: ExTRI2, GEREDB; PMID 19001418
- SCN3B: ExTRI2; PMID 15334053
- COL18A1: ExTRI2; PMID 23463580
- HK2: ExTRI2; PMID 37946250, 26324887
- PLEC: ExTRI2, SIGNOR (2 up, 0 down); PMID 28595999
- ST18: ExTRI2; PMID 35396567
- ANGPTL2: ExTRI2; PMID 32082485
- HOPX: ExTRI2; PMID 22922031
- JAG2: ExTRI2, NTNU Curated (4 up, 0 down); PMID 11641404, 17626181, 19049519
- AKT1: ExTRI2 (3 up, 1 down); PMID 24718831, 17653081, 27019188
- RB1: ExTRI2; PMID 17045206
- PARP1 (poly(ADP-ribose) polymerase 1): ExTRI2; PMID 20665144
- DLX1: ExTRI2; PMID 18326838
- CCNA2: ExTRI2; PMID 21715473
- IRF6: ExTRI2 (6 up, 0 down); PMID 20424327, 20424325, 21807998, 27838789, 28803895, 22113860
- TFAP2C: ExTRI2; PMID 18353300
- STEAP4: ExTRI2; PMID 26347473
- BAX: ExTRI2, TRRUST, NTNU Curated (8 up, 2 down); PMID 16007146, 24117128, 9405685, 14729977, 36380314, 20219920, 21930790, 30216500 and 3 more
- CD44: ExTRI2 (3 up, 0 down); PMID 18614011, 17935121, 23235720
- NRG1: ExTRI2; PMID 31144617, 24412575
- SERPINB5: ExTRI2, GEREDB (11 up, 0 down); PMID 15466179, 23600201, 24228118, 15578720, 23475637
- XPC: ExTRI2, TRRUST (3 up, 0 down); PMID 17984111, 27499003, 36877866
- FOXN1: ExTRI2; PMID 35077450
- CCAT1: ExTRI2; PMID 30190462
- TP53: ExTRI2 (6 up, 4 down); PMID 27019188, 24718831, 32679166, 22075982, 21965674, 11106548, 25777256, 12446779 and 9 more
- FDXR: ExTRI2, TRRUST; PMID 12370809
- NECTIN1: ExTRI2 (3 up, 0 down); PMID 25387952, 27516130
- VDR: ExTRI2, HTRI, TRRUST, DoRothEA_A (13 up, 0 down); PMID 16462763, 22521434, 17716971, 19622632, 25849854, 36877866, 35963983
- CHUK: ExTRI2 (2 up, 0 down); PMID 18633439, 28513979, 17632082, 27838789, 28803895, 17093266, 17264679
- CXCL1: ExTRI2; PMID 32329713
- GLI2: ExTRI2; PMID 25739959, 18813803
- ALDH1A1: ExTRI2; PMID 22901151
- TIMP1: ExTRI2; PMID 16398404
- RCHY1: ExTRI2; PMID 26995965
- KRT14: ExTRI2 (6 up, 0 down); PMID 19461998, 22577164, 17159913, 30643195, 18353300, 33674599
- POLD3: ExTRI2; PMID 7535248
- PTCH1: ExTRI2; PMID 25739959
- GJA1: ExTRI2; PMID 30899365
- CDH1: ExTRI2, NTNU Curated (3 up, 2 down); PMID 23837456, 26990571, 16862183, 29311933, 25201509
- TACSTD2: ExTRI2; PMID 22562244
- SLC2A1: ExTRI2; PMID 31412252
- KRT17: ExTRI2 (3 up, 0 down); PMID 36919456
- SKP2: ExTRI2; PMID 21511729
- RUNX1: ExTRI2, NTNU Curated (2 up, 0 down); PMID 18275068, 38187542
- TRIM29: ExTRI2; PMID 30643195, 38168254
- ZNF750: ExTRI2, TRRUST (3 up, 1 down); PMID 22922031, 22364861, 35794688, 35235452, 33298895, 24441097
- ADA: ExTRI2, HTRI, NTNU Curated (3 up, 0 down); PMID 19861536, 16410722
- TCF4: TRRUST, DoRothEA_A (2 up, 0 down); PMID 22232078
- DGCR8: ExTRI2; PMID 24449888, 25168241, 20485546
- DLX3: ExTRI2; PMID 17164413, 19282665
- ARL4C: ExTRI2 (4 up, 0 down); PMID 37141698, 35552085
- ITGA3: ExTRI2; PMID 15361520
- GATA3: ExTRI2, NTNU Curated (4 up, 0 down); PMID 17632082, 19719829
- LGALS1: ExTRI2; PMID 18194839
- YPEL3 (yippee like 3): ExTRI2; PMID 21196260
- YTHDF1: ExTRI2; PMID 36523307
- PRKCD: ExTRI2 (2 up, 0 down); PMID 16959223
- NOX1: ExTRI2; PMID 14978110, 30009828
- CASP3: ExTRI2; PMID 33964467
- S100A2: ExTRI2, NTNU Curated (2 up, 0 down); PMID 16449968, 18388131, 24556685
- NQO1: ExTRI2; PMID 22249251
- ABL1: ExTRI2; PMID 23598363
- CASP1: ExTRI2 (2 up, 0 down); PMID 23703390, 16103071
- PERP: ExTRI2, SIGNOR, Pavlidis2021 (10 up, 0 down); PMID 21965674, 23743131, 32679166, 15797384, 16061634, 19353588, 20975948, 23217540 and 8 more
- FGFR2: ExTRI2; PMID 17626181, 27066782, 12692135, 27870215, 16177572, 22247000
- FAS: NTNU Curated; PMID 19615968
- ATF3: ExTRI2; PMID 37109086
- SHH: ExTRI2 (5 up, 1 down); PMID 17050669, 25739959, 36680528
- TRAF4: ExTRI2 (4 up, 0 down); PMID 26347473, 18087216
- DDIT4: ExTRI2 (2 up, 0 down); PMID 12453409, 17307335, 24366874
- HAGH: ExTRI2 (2 up, 0 down); PMID 16831876
- PEBP1 (phosphatidylethanolamine binding protein 1): ExTRI2; PMID 20922462
- AGO2: ExTRI2; PMID 35459267
- CCND1: ExTRI2 (2 up, 2 down); PMID 30104251, 24718831, 20195877
- KRT18: ExTRI2; PMID 26825981
- ALOX12 (arachidonate 12-lipoxygenase, 12S type): ExTRI2 (2 up, 0 down); PMID 19555433
- PRDM1: ExTRI2; PMID 22922031
- ABCG2: ExTRI2; PMID 23280693
- TCIRG1: ExTRI2; PMID 15361520
- PMAIP1 (phorbol-12-myristate-13-acetate-induced protein 1): ExTRI2, NTNU Curated (3 up, 1 down); PMID 24117128, 20195489, 16413471, 20818419, 21933882, 21930790, 16413463
- MIR106B: ExTRI2; PMID 25307786
- CNTFR-AS1: ExTRI2; PMID 37451587
- PMP22: ExTRI2; PMID 32679166, 21965674
- SNAI2: ExTRI2; PMID 29739791
- SERPINF1 (serpin family F member 1): ExTRI2 (2 up, 0 down); PMID 15856012
- PFKFB3: ExTRI2; PMID 28395898, 28108301
- ITGB1: ExTRI2; PMID 34534575
- JAG1: ExTRI2, HTRI, NTNU Curated (6 up, 0 down); PMID 11641404, 23837456, 23863842, 17498688, 15149848, 22184109
- PTGS2: ExTRI2, NTNU Curated; PMID 21150337, 19391123, 10567537, 17171435
- MMP1: ExTRI2; PMID 14578390
- IRF5: ExTRI2; PMID 20507321

Repressed targets (69):
- DYRK1A (dual specificity tyrosine phosphorylation regulated kinase 1A): ExTRI2; PMID 22751441
- CGN (cingulin): ExTRI2; PMID 35681564
- MIR375 (microRNA 375): ExTRI2; PMID 25307786
- TJP3 (tight junction protein 3): ExTRI2; PMID 35681564
- AFP (alpha fetoprotein): ExTRI2 (0 up, 3 down); PMID 37774228, 16203738
- OPA1 (OPA1 mitochondrial dynamin like GTPase): ExTRI2; PMID 9625660
- CDKN1B (cyclin dependent kinase inhibitor 1B): NTNU Curated; PMID 19089994
- CDH2 (cadherin 2): ExTRI2 (0 up, 2 down); PMID 19934319, 26825981
- CDKN2A (cyclin dependent kinase inhibitor 2A): ExTRI2, HTRI, NTNU Curated (1 up, 4 down); PMID 19340300, 21093383, 19494829, 16107615, 20922462, 17224650
- MMP13 (matrix metallopeptidase 13): ExTRI2 (1 up, 1 down); PMID 24658133, 30301786
- CDC25A (cell division cycle 25A): ExTRI2, NTNU Curated (0 up, 2 down); PMID 17001315
- UPK3A (uroplakin 3A): ExTRI2; PMID 14654529
- CLDN4 (claudin 4): ExTRI2 (0 up, 5 down); PMID 28856683, 32857676, 28883651
- RBM38 (RNA binding motif protein 38): ExTRI2; PMID 29520104, 30567739
- PPARA (peroxisome proliferator activated receptor alpha): ExTRI2, HTRI, TRRUST, DoRothEA_A; PMID 19458633
- IL6 (interleukin 6): CytReg (1 up, 1 down); PMID 27132513
- PCNA (proliferating cell nuclear antigen): ExTRI2; PMID 29441939
- TUG1 (taurine up-regulated 1): ExTRI2; PMID 27634385
- HES1 (hes family bHLH transcription factor 1): ExTRI2, NTNU Curated (1 up, 3 down); PMID 16618808, 31712410, 11641404
- LSR (lipolysis stimulated lipoprotein receptor): ExTRI2; PMID 32857676
- TNNT2 (troponin T2, cardiac type): ExTRI2 (1 up, 3 down); PMID 29716728
- TERT (telomerase reverse transcriptase): ExTRI2, NTNU Curated; PMID 22496369, 16398404
- ZEB1 (zinc finger E-box binding homeobox 1): ExTRI2; PMID 22949650
- VIM (vimentin): ExTRI2 (1 up, 3 down); PMID 25045846, 22949650, 25201509, 16862183
- BMP7 (bone morphogenetic protein 7): ExTRI2 (1 up, 1 down); PMID 19717565, 17878916
- NOTCH1 (notch receptor 1): ExTRI2, NTNU Curated (0 up, 8 down); PMID 20442293, 32487029, 31712410, 17237812
- SMAD7 (SMAD family member 7): ExTRI2 (0 up, 3 down); PMID 19717565
- BBC3 (BCL2 binding component 3): ExTRI2, NTNU Curated (4 up, 3 down); PMID 21527555, 24117128, 14729977, 16413471, 21933882, 16413463
- YAP1 (Yes1 associated transcriptional regulator): NTNU Curated; PMID 20729916
- ECM1 (extracellular matrix protein 1): ExTRI2; PMID 31712410
- CKS1B (CDC28 protein kinase regulatory subunit 1B): NTNU Curated; PMID 17377499
- ACAN (aggrecan): ExTRI2; PMID 33964467
- DCTN6 (dynactin subunit 6): ExTRI2 (0 up, 2 down); PMID 24718831, 29441939
- FASN (fatty acid synthase): ExTRI2, HTRI, NTNU Curated (1 up, 1 down); PMID 19861536, 16582625, 19517019, 31295330
- CKS1BP7 (CDC28 protein kinase regulatory subunit 1B pseudogene 7): ExTRI2 (0 up, 2 down); PMID 17377499
- ATM (ATM serine/threonine kinase): ExTRI2; PMID 20663147
- WNT4 (Wnt family member 4): ExTRI2 (3 up, 1 down); PMID 16343436, 20161747
- CKS2 (CDC28 protein kinase regulatory subunit 2): ExTRI2, NTNU Curated (0 up, 4 down); PMID 17336302
- KIT (KIT proto-oncogene, receptor tyrosine kinase): ExTRI2; PMID 22963430
- DSP (desmoplakin): ExTRI2 (1 up, 1 down); PMID 23108156, 16862183
- MIR34A (microRNA 34a): ExTRI2 (1 up, 3 down); PMID 20090763, 20922462
- SFN (stratifin): ExTRI2, HTRI, NTNU Curated, DoRothEA_A (1 up, 1 down); PMID 17404570, 12640112, 21093383, 27838789
- ID2 (inhibitor of DNA binding 2): ExTRI2, TRRUST (0 up, 5 down); PMID 21478550
- HSD17B1 (hydroxysteroid 17-beta dehydrogenase 1): ExTRI2; PMID 28977936
- CEBPD (CCAAT enhancer binding protein delta): ExTRI2; PMID 17903252, 21072181
- FN1 (fibronectin 1): ExTRI2; PMID 25201509, 22184109
- EGFR (epidermal growth factor receptor): ExTRI2, GEREDB, NTNU Curated (2 up, 3 down); PMID 19597475, 11546792, 30190462, 32350443, 33649777, 26181203, 27612592
- APAF1 (apoptotic peptidase activating factor 1): ExTRI2; PMID 17079275
- VEGFA (vascular endothelial growth factor A): ExTRI2, GEREDB, NTNU Curated; PMID 11971180, 16398404
- IGFBP3 (insulin like growth factor binding protein 3): ExTRI2, NTNU Curated (2 up, 5 down); PMID 15781645, 15713654, 18087216
- BCL2 (BCL2 apoptosis regulator): ExTRI2, NTNU Curated (0 up, 5 down); PMID 21527555, 17446929, 17018588, 16413471
- ABCB1 (ATP binding cassette subfamily B member 1): ExTRI2, NTNU Curated (1 up, 1 down); PMID 15634666
- MMP2 (matrix metallopeptidase 2): ExTRI2; PMID 19267405
- KRT1 (keratin 1): ExTRI2 (0 up, 2 down); PMID 35235452, 23029228
- HBP1 (HMG-box transcription factor 1): ExTRI2, NTNU Curated (0 up, 2 down); PMID 20523354
- PTK2 (protein tyrosine kinase 2): ExTRI2 (0 up, 2 down); PMID 24742605, 26001294
- HSD17B2 (hydroxysteroid 17-beta dehydrogenase 2): ExTRI2; PMID 28977936
- KRT10 (keratin 10): ExTRI2 (4 up, 1 down); PMID 32168425, 23029228
- CXCR5 (C-X-C motif chemokine receptor 5): ExTRI2; PMID 29107083
- PML (PML nuclear body scaffold): ExTRI2; PMID 16107615
- EPHA2 (EPH receptor A2): ExTRI2, NTNU Curated (1 up, 1 down); PMID 11641774, 18339848
- SATB1 (SATB homeobox 1): ExTRI2, NTNU Curated (2 up, 1 down); PMID 21930775, 26551942
- DUSP5 (dual specificity phosphatase 5): ExTRI2 (0 up, 2 down); PMID 36526622
- IRS1 (insulin receptor substrate 1): ExTRI2; PMID 30594912, 33920782
- MIR34C (microRNA 34c): ExTRI2 (0 up, 2 down); PMID 20090763
- HSPA4 (heat shock protein family A (Hsp70) member 4): ExTRI2, NTNU Curated (3 up, 4 down); PMID 15705872, 12446784
- IGF1R (insulin like growth factor 1 receptor): ExTRI2, NTNU Curated (0 up, 3 down); PMID 16181796
- COL2A1 (collagen type II alpha 1 chain): ExTRI2; PMID 33964467
- SIRT1 (sirtuin 1): ExTRI2; PMID 35580962

Targets with no sign in the literature, given a positive sign by the database's default rules (145):
- EGR2 (early growth response 2): ExTRI2; PMID 21042708
- FLOT2 (flotillin 2): ExTRI2; PMID 18296650
- POF1B (POF1B actin binding protein): HTRI; PMID 17521434
- MLIP (muscular LMNA interacting protein): ExTRI2; PMID 27122225
- CDH3 (cadherin 3): ExTRI2; PMID 18199584
- DROSHA (drosha ribonuclease III): ExTRI2; PMID 20485546
- GRB10 (growth factor receptor bound protein 10): HTRI; PMID 17521434
- WIPF1 (WAS/WASL interacting protein family member 1): ExTRI2, HTRI; PMID 17521434, 28166194
- MARK3 (microtubule affinity regulating kinase 3): HTRI; PMID 17521434
- NAPA (NSF attachment protein alpha): HTRI; PMID 17521434
- NOTCH2NLA (notch 2 N-terminal like A): HTRI; PMID 17521434
- RPS6KA6 (ribosomal protein S6 kinase A6): ExTRI2; PMID 32396532
- FERMT1 (FERM domain containing kindlin 1): ExTRI2; PMID 27870215
- DDR1 (discoidin domain receptor tyrosine kinase 1): HTRI; PMID 17521434
- SECTM1 (secreted and transmembrane 1): ExTRI2; PMID 21749909
- NECTIN4 (nectin cell adhesion molecule 4): ExTRI2; PMID 25387952
- SLC22A4 (solute carrier family 22 member 4): HTRI; PMID 17521434
- FOXJ1 (forkhead box J1): ExTRI2; PMID 26947080
- PLTP (phospholipid transfer protein): ExTRI2; PMID 27870215
- MIR27A (microRNA 27a): ExTRI2; PMID 31124563
- KRAS (KRas proto-oncogene, GTPase): ExTRI2; PMID 36816942
- REXO2 (RNA exonuclease 2): ExTRI2; PMID 28803895
- MXD3 (MAX dimerization protein 3): HTRI; PMID 17521434
- SPPL2A (signal peptide peptidase like 2A): HTRI; PMID 17521434
- IGFBP7 (insulin like growth factor binding protein 7): ExTRI2; PMID 24145187
- TBX1 (T-box transcription factor 1): ExTRI2; PMID 22007675, 38187542
- MPZL3 (myelin protein zero like 3): ExTRI2; PMID 26609959
- INHBE (inhibin subunit beta E): ExTRI2; PMID 32512627
- CEBPG (CCAAT enhancer binding protein gamma): ExTRI2; PMID 33163273
- YTHDF3 (YTH N6-methyladenosine RNA binding protein F3): HTRI; PMID 17521434
- GPR158 (G protein-coupled receptor 158): HTRI; PMID 17521434
- SYN3 (synapsin III): HTRI; PMID 17521434
- IREB2 (iron responsive element binding protein 2): HTRI; PMID 17521434
- AQP3 (aquaporin 3 (Gill blood group)): ExTRI2, NTNU Curated; PMID 18194839
- COTL1 (coactosin like F-actin binding protein 1): ExTRI2; PMID 36672394
- CLDN20 (claudin 20): HTRI; PMID 17404570
- MED1 (mediator complex subunit 1): ExTRI2; PMID 37330071
- CBX4 (chromobox 4): ExTRI2; PMID 26711500, 26711501
- DLX5 (distal-less homeobox 5): ExTRI2; PMID 18326838, 24509616, 22342398, 20808887, 17878916
- CHN1 (chimerin 1): HTRI; PMID 17521434
- CARM1 (coactivator associated arginine methyltransferase 1): ExTRI2; PMID 20219920
- WFDC12 (WAP four-disulfide core domain 12): HTRI; PMID 17521434
- TGFB1 (transforming growth factor beta 1): ExTRI2; PMID 21127042
- GLS2 (glutaminase 2): ExTRI2; PMID 23574722
- MIR449A (microRNA 449a): ExTRI2; PMID 20485546
- PABPN1 (poly(A) binding protein nuclear 1): ExTRI2; PMID 32243883
- BCAM (basal cell adhesion molecule (Lutheran blood group)): ExTRI2; PMID 35947947
- CSF1 (colony stimulating factor 1): HTRI; PMID 17521434
- CBLN1 (cerebellin 1 precursor): ExTRI2; PMID 27870215
- TADA3 (transcriptional adaptor 3): HTRI; PMID 17521434
- MIR1246 (microRNA 1246): ExTRI2; PMID 22751441
- TMTC3 (transmembrane O-mannosyltransferase targeting cadherins 3): ExTRI2; PMID 35982901
- S100A14 (S100 calcium binding protein A14): ExTRI2; PMID 35917972
- CRABP1 (cellular retinoic acid binding protein 1): HTRI; PMID 17521434
- RNGTT (RNA guanylyltransferase and 5'-phosphatase): HTRI; PMID 17521434
- NFIX (nuclear factor I X): ExTRI2; PMID 38187542
- WWC1 (WW and C2 domain containing 1): ExTRI2; PMID 28041841
- MIR193A (microRNA 193a): ExTRI2; PMID 29521232
- SLC38A4 (solute carrier family 38 member 4): HTRI; PMID 17521434
- IHH (Indian hedgehog signaling molecule): ExTRI2; PMID 18292212
- MCCC1 (methylcrotonyl-CoA carboxylase subunit 1): HTRI; PMID 17521434
- DELEC1 (deleted in esophageal cancer 1): TRRUST; PMID 21317427
- CDK12 (cyclin dependent kinase 12): ExTRI2; PMID 33764436
- MRPL42 (mitochondrial ribosomal protein L42): HTRI; PMID 17521434
- AHR (aryl hydrocarbon receptor): HTRI; PMID 17521434
- OSR2 (odd-skipped related transciption factor 2): ExTRI2; PMID 27870215
- CASP8 (caspase 8): ExTRI2; PMID 18927586
- NR3C1 (nuclear receptor subfamily 3 group C member 1): HTRI; PMID 17521434
- SRC (SRC proto-oncogene, non-receptor tyrosine kinase): ExTRI2; PMID 26001294
- POLD2 (DNA polymerase delta 2, accessory subunit): HTRI; PMID 19861536
- STAT6 (signal transducer and activator of transcription 6): HTRI; PMID 17521434
- AACS (acetoacetyl-CoA synthetase): HTRI; PMID 17521434
- AHCYL1 (adenosylhomocysteinase like 1): HTRI; PMID 17521434
- CYGB (cytoglobin): ExTRI2; PMID 29523849
- RIPK4 (receptor interacting serine/threonine kinase 4): ExTRI2; PMID 22197488, 27838789, 28803895
- DLX2 (distal-less homeobox 2): ExTRI2; PMID 38187542
- NOS2 (nitric oxide synthase 2): ExTRI2; PMID 21129360
- BDNF (brain derived neurotrophic factor): ExTRI2; PMID 26271976
- TRIM63 (tripartite motif containing 63): ExTRI2; PMID 26919175
- KDF1 (keratinocyte differentiation factor 1): ExTRI2; PMID 27838789
- BMAL1 (basic helix-loop-helix ARNT like 1): HTRI; PMID 17521434
- BIRC5 (baculoviral IAP repeat containing 5): ExTRI2; PMID 29523849
- FST (follistatin): ExTRI2; PMID 37492374, 32932139
- TBX20 (T-box transcription factor 20): HTRI; PMID 17521434
- ZNF536 (zinc finger protein 536): ExTRI2; PMID 38187542
- FOXM1 (forkhead box M1): ExTRI2; PMID 27385468
- MUC16 (mucin 16, cell surface associated): ExTRI2; PMID 36816942
- DICER1 (dicer 1, ribonuclease III): ExTRI2; PMID 36612021, 24220032
- PRODH2 (proline dehydrogenase 2): ExTRI2; PMID 23861960
- MIR134 (microRNA 134): ExTRI2; PMID 20485546
- IFNK (interferon kappa): ExTRI2; PMID 32060133
- RBBP6 (RB binding protein 6, ubiquitin ligase): ExTRI2; PMID 20485546
- TCF7L1 (transcription factor 7 like 1): ExTRI2; PMID 21151771
- B4GALT1 (beta-1,4-galactosyltransferase 1): HTRI; PMID 17521434
- CD274 (CD274 molecule): ExTRI2; PMID 28928286
- PITX2 (paired like homeodomain 2): ExTRI2; PMID 38187542
- ZNF541 (zinc finger protein 541): HTRI; PMID 17521434
- RAD51 (RAD51 recombinase): ExTRI2; PMID 19816568
- FADS3 (fatty acid desaturase 3): ExTRI2; PMID 20226833
- RGS20 (regulator of G protein signaling 20): HTRI; PMID 17521434
- ETV4 (ETS variant transcription factor 4): ExTRI2; PMID 24590290
- GJB6 (gap junction protein beta 6): ExTRI2; PMID 23219093, 24509616
- HBEGF (heparin binding EGF like growth factor): ExTRI2; PMID 32350443
- KCNMB1 (potassium calcium-activated channel subfamily M regulatory beta subunit 1): ExTRI2; PMID 30631104
- RET (ret proto-oncogene): ExTRI2; PMID 28469077
- DLX6 (distal-less homeobox 6): ExTRI2, NTNU Curated; PMID 18326838, 20808887, 22342398, 17878916
- AEN (apoptosis enhancing nuclease): ExTRI2; PMID 20429933
- PJA2 (praja ring finger ubiquitin ligase 2): HTRI; PMID 17521434
- SHQ1 (SHQ1, H/ACA ribonucleoprotein assembly factor): HTRI; PMID 17521434
- CCDC28A (coiled-coil domain containing 28A): HTRI; PMID 17521434
- ATG3 (autophagy related 3): ExTRI2; PMID 34555423
- CP (ceruloplasmin): ExTRI2; PMID 7941331
- BRCA1 (BRCA1 DNA repair associated): TRRUST; PMID 24556685
- TADA2A (transcriptional adaptor 2A): ExTRI2; PMID 32729306
- KLF12 (KLF transcription factor 12): HTRI; PMID 17521434
- IL31 (interleukin 31): ExTRI2; PMID 26768665
- LRMDA (leucine rich melanocyte differentiation associated): HTRI; PMID 17521434
- ETS2 (ETS proto-oncogene 2, transcription factor): ExTRI2; PMID 29761525
- HSF2 (heat shock transcription factor 2): HTRI; PMID 17521434
- TTC39A (tetratricopeptide repeat domain 39A): HTRI; PMID 17521434
- MIR144 (microRNA 144): ExTRI2; PMID 35459267
- RBL2 (RB transcriptional corepressor like 2): ExTRI2; PMID 21511729
- CYP3A7 (cytochrome P450 family 3 subfamily A member 7): ExTRI2; PMID 27236156
- SMARCD3 (SWI/SNF related BAF chromatin remodeling complex subunit D3): ExTRI2, TRRUST; PMID 15988020
- PPP3CA (protein phosphatase 3 catalytic subunit alpha): ExTRI2; PMID 22184109
- BHLHE41 (basic helix-loop-helix family member e41): ExTRI2; PMID 22801492
- CCND3 (cyclin D3): HTRI; PMID 19861536
- MIR30A (microRNA 30a): ExTRI2; PMID 23029228
- NKX2-3 (NK2 homeobox 3): ExTRI2; PMID 38187542
- DDB2 (damage specific DNA binding protein 2): TRRUST; PMID 17984111
- MIRLET7I (microRNA let-7i): ExTRI2; PMID 24662829
- IL33 (interleukin 33): ExTRI2; PMID 26768665
- MIR200C (microRNA 200c): ExTRI2; PMID 20485546
- PITX1 (paired like homeodomain 1): ExTRI2; PMID 38187542
- ZNRF2 (zinc and ring finger 2): HTRI; PMID 17521434
- STAT1 (signal transducer and activator of transcription 1): ExTRI2; PMID 28418858
- TLR4 (toll like receptor 4): ExTRI2; PMID 26271976
- FBXO32 (F-box protein 32): HTRI; PMID 17521434
- REL (REL proto-oncogene, NF-kB subunit): ExTRI2; PMID 23710361
- RCAN2 (regulator of calcineurin 2): ExTRI2; PMID 34348766
- ME3 (malic enzyme 3): HTRI; PMID 17521434
- FGFR3 (fibroblast growth factor receptor 3): ExTRI2; PMID 20298673
- MPZL2 (myelin protein zero like 2): ExTRI2; PMID 26930581
- SOX2 (SRY-box transcription factor 2): ExTRI2; PMID 38187542
- RHBDF2 (rhomboid 5 homolog 2): ExTRI2; PMID 29523849
